Limonene
Uraba lugens, Comparative Toxicogenomics Database, MeSH D000077222

Effects on cell and tissue processes:
- [Limonene results in increased sensory perception of chemical stimulus] which results in increased positive regulation of neuronal action potential, in Sensilla, Olfactory Receptor Neurons (PMID 25937382)
- Limonene results in increased sensory perception of chemical stimulus, in Sensilla, Olfactory Receptor Neurons (PMID 25937382)
